Relations of Homo sapiens NPLOC4 in Comparative Toxicogenomics Database, through Pathway Commons
This database curates links between chemicals and genes. Its gene-to-gene pairs are inferred by rule, often only because both genes are linked to the same chemical, so the cited papers may not show a direct effect.

NPLOC4 has its state changed by ABCC1 [PMID 12018890, 23052202, 26598702]; AQP9 [PMID 15336539, 16968895, 19100828, 23563754, 25953102, 26598702]; CSF3 [PMID 22940758, 26598702]; SLC2A1 [PMID 17064664, 26598702].
NPLOC4 is affected by 17beta-hydroxy-17-methylestra-4,9,11-trien-3-one [PMID 17152098]; 2,2',4,4'-Tetrabromodiphenyl ether [PMID 31675489]; 2-methylcholine [PMID 21179406]; 4,4'-sulfonyldiphenol [PMID 31601247, 34186270]; Arsenic Trioxide [PMID 26598702]; CGP 52608 [PMID 28238834]; Gold [PMID 28433809]; Lactic Acid [PMID 30851411]; acrolein [PMID 32699268, 32845096]; acrylamide [PMID 32763439]; aflatoxin B1 [PMID 30157460]; alpha-pinene [PMID 32699268]; bisphenol A [PMID 31601247]; bisphenol F [PMID 34186270]; butan-1-ol [PMID 29432896]; clozapine [PMID 34122009]; cobalt dichloride [PMID 19320972, 24386269]; copper(II) sulfate [PMID 19549813]; dibutyl phthalate [PMID 30218697]; doxorubicin [PMID 29803840]; endosulfan [PMID 26615145]; ethanol [PMID 29432896]; fulvestrant [PMID 31601247]; ivermectin [PMID 32959892]; lead(0) [PMID 28903495].
NPLOC4 is affected by ozone [PMID 32699268, 32845096]; paracetamol [PMID 22230336]; phorbol 13-acetate 12-myristate [PMID 30218697]; poly(ethylene imine) [PMID 28433809]; sodium arsenite [PMID 29361514, 34032870]; temozolomide [PMID 31758290]; volatile organic compound [PMID 32699268].
NPLOC4 is in a complex with RORA; VCP [PMID 10811609, 11740563, 12847084, 14681455, 17202270, 18775313 and 10 more].